Relations of Homo sapiens LINC00847 in Comparative Toxicogenomics Database, through Pathway Commons
Gene-to-gene relations here were derived automatically, often by joining two papers through a shared chemical. They need not mean that one gene acts on the other.

LINC00847 has its expression controlled by NOG [PMID 27188386].
LINC00847 is affected by 17beta-estradiol [PMID 31614463]; acrylamide [PMID 32763439]; cisplatin [PMID 27392435]; dorsomorphin [PMID 27188386]; phenylmercury acetate [PMID 27188386]; trichostatin A [PMID 26272509, 27188386]; valproic acid [PMID 26272509, 27188386].